# Runx1t1 (RUNX1 translocation partner 1)

Organism: Mus musculus
Source: TRRUST v2
Content: regulatory links found by sentence-based text mining and checked by hand

Activated targets (2):
- Bcl2 (B cell leukemia/lymphoma 2): PMID 10208431
- Tcf12 (transcription factor 12): PMID 19043539

Targets, direction not stated (1):
- Runx1 (runt related transcription factor 1): PMID 19043539
